Organism: Bos taurus
Type: enzyme
General function: Energy production and conversion

## Associated metabolites
Iron; NAD; Quinone

Protein: NDUFS7 protein (gene NDUFS7, UniProt A8WFQ0, BMDBP01339)